MapMan overview of the SDEGs, unique to IRBLb-B upon M
Comparative transcriptomic analysis reveals the mechanistic basis of Pib-mediated broad spectrum resistance against Magnaporthe oryzae. Jiehua Qiu, et al. Funct Integr Genomics. 2020;20(6):787-799. PMC7585573, F5

MapMan overview of the SDEGs, unique to IRBLb-B upon M. oryzae infection, involved in biotic stress pathway. Values represent log2 fold changes. Red cells indicate up-regulated genes and green cells down-regulated genes. ABA abscisic acid, JA jasmonate, ERF ethylene response factor, bZIP basic region-leucine zipper, DOF DNA binding with one finger, MAPK mitogen-activated protein kinase. PR-protein pathogenesis-related protein

Candidate Homo sapiens genes, from OCR of the figure and alias matching: MAPK14, MAPK3, MAPK8, MAPK11, MAPK13, MAPK12, MAPK1, MAPK9, MAPK10, MAK, ERF, MYB
